3,5-dihydroxy-6,7-didehydro-12'-apo-beta-caroten-12'-al (cpd24749) in ModelSEED biochemistry

formula C27H36O3, charge 0, mass 408.0; SMILES C\C(C=C=C1C(C)(C)CC(O)CC1(C)O)=C/C=C/C(C)=C/C=C/C=C(C)/C=C/C=O; InChIKey DTXLMVIHOKFQAR-KJJRRPHQSA-N

MetaCyc CPD-7198

Formed in:
- O2 + 9'-cis-Neoxanthin => 3,5-dihydroxy-6,7-didehydro-12'-apo-beta-caroten-12'-al + 5,6-epoxy-3-hydroxy-9-apo-beta-caroten-9-one (rxn24503, EC 1.14.99.-)
Consumed in:
- O2 + 3,5-dihydroxy-6,7-didehydro-12'-apo-beta-caroten-12'-al => (3S,5R,6R)-3,5-dihydroxy-6,7-didehydro-5,6-dihydro-9-apo-beta-caroten-9-one + 4,9-dimethyldodeca-2,4,6,8,10-pentaene-1,12-dial (rxn24504, EC 1.14.99.-)